Pathway figure: Transcriptome Analysis of Peripheral Blood Mononuclear Cells in Pulmonary Sarcoidosis
Paper: Transcriptome Analysis of Peripheral Blood Mononuclear Cells in Pulmonary Sarcoidosis. Keiichiro Yoshioka, et al. Front Med (Lausanne). 2022;9:822094. PMC8818883, F7
Text mining of the figure suggests these Homo sapiens genes: STX7, VAMP3, TUBB, MPO, CALR, TLR4, TLR6, CD36, MARCO, CD14

Caption: Genes involved in phagosome signaling pathway in pulmonary sarcoidosis PBMCs by KEGG. A graphical illustration of KEGG pathway analysis of DEGs (log2-fold change with FDR < 0.05) related to phagosome signaling pathway in pulmonary sarcoidosis PBMCs.
